Pathway: galactose metabolism
Organism: Klebsiella pneumoniae

Class: Carbohydrate metabolism

Member: UDP-glucose 4-epimerase, gene galE, UniProt P45602, EC 5.1.3.2
  UDP-alpha-D-glucose = UDP-alpha-D-galactose [RHEA:22168]
  Cofactors: NAD(+)
  Function: Involved in the metabolism of galactose. Catalyzes the conversion of UDP-galactose (UDP-Gal) to UDP-glucose (UDP-Glc) through a mechanism involving the transient reduction of NAD (By similarity).
